# PRAME family
Organism: Homo sapiens
Source: HGNC, mainclass

Members (23):
1. PRAME, PRAMEF1, PRAMEF10, PRAMEF11, PRAMEF12, PRAMEF13, PRAMEF14, PRAMEF15, PRAMEF17, PRAMEF18, PRAMEF19, PRAMEF2, PRAMEF20, PRAMEF22, PRAMEF25, PRAMEF26, PRAMEF27, PRAMEF4, PRAMEF5, PRAMEF6, PRAMEF7, PRAMEF8, PRAMEF9